# Ceramide kinase (CERK, UniProt G3MXL8)

Organism: not recorded

## Reactions catalysed
Ceramide (d18:1/18:0) + Adenosine triphosphate => CerP(d18:1/18:0) + Adenosine diphosphate